RHEA:41480: episterol + an acyl-CoA = an episterol ester + CoA

Participants:
- episterol: CHEBI:23929; formula C28H46O, charge 0; SMILES C=C(CC[C@@H](C)[C@H]1CC[C@H]2C3=CC[C@H]4C[C@@H](O)CC[C@]4(C)[C@H]3CC[C@]12C)C(C)C
- an acyl-CoA [acyl-CoA(4−)]: CHEBI:58342; formula C22H31N7O17P3SR, charge -4; SMILES [1*]C(=O)SCCNC(=O)CCNC(=O)[C@H](O)C(C)(C)COP(=O)([O-])OP(=O)([O-])OC[C@H]1O[C@@H](n2cnc3c(N)ncnc32)[C@H](O)[C@@H]1OP(=O)([O-])[O-]
- an episterol ester [episterol ester]: CHEBI:52393; formula C29H45O2R, charge 0; SMILES [1*]C(=O)O[C@H]1CC[C@]2(C)C3CC[C@]4(C)[C@@H]([C@H](C)CCC(=C)C(C)C)CC[C@H]4C3=CC[C@H]2C1
- CoA [coenzyme A(4−)]: CHEBI:57287; formula C21H32N7O16P3S, charge -4; SMILES CC(C)(COP(=O)([O-])OP(=O)([O-])OC[C@H]1O[C@@H](n2cnc3c(N)ncnc32)[C@H](O)[C@@H]1OP(=O)([O-])[O-])[C@@H](O)C(=O)NCCC(=O)NCCS
Reaction SMILES (left to right): [H][C@@]12C/C=C3\[C@]([H])(CC[C@@]4(C)[C@@]3([H])CC[C@]4([H])[C@H](C)CCC(=C)C(C)C)[C@@]1(C)CC[C@H](O)C2.[1*]C(=O)SCCNC(=O)CCNC(=O)[C@H](O)C(C)(C)COP(=O)([O-])OP(=O)([O-])OC[C@H]1O[C@@H](N2C=NC3=C2N=CN=C3N)[C@H](O)[C@@H]1OP(=O)([O-])[O-]>>[1*]C(=O)O[C@H]1CC[C@]2(C)C3CC[C@@]4(C)[C@@]([H])(CC[C@]4([H])[C@H](C)CCC(=C)C(C)C)/C3=C/C[C@@]2([H])C1.CC(C)(COP(=O)([O-])OP(=O)([O-])OC[C@H]1O[C@@H](N2C=NC3=C2N=CN=C3N)[C@H](O)[C@@H]1OP(=O)([O-])[O-])[C@@H](O)C(=O)NCCC(=O)NCCS
Status: approved, chemically balanced.

Literature: PMID:10672016
